Relations of Homo sapiens POU6F2-AS2 in Comparative Toxicogenomics Database, through Pathway Commons

POU6F2-AS2 is affected by methylmercury chloride [PMID 28001369]; valproic acid [PMID 28001369].